Reactions and enzymes of one metabolic pathway
- isoflavone 7-O-glucosyltransferase (EC 2.4.1.170) [Homo sapiens UGT3A1, UGT3A2; Mus musculus Ugt3a1, Ugt3a2]; flavanone 7-O-beta-glucosyltransferase (EC 2.4.1.185) [Homo sapiens UGT3A2; Mus musculus Ugt3a2]; flavonol 7-O-beta-glucosyltransferase (EC 2.4.1.237) [Arabidopsis thaliana UGT71C1, UGT71C4, UGT73B2, UGT74F1, UGT76E12, UGT89B1]; phlorizin synthase (EC 2.4.1.357); flavone 7-O-beta-glucosyltransferase (EC 2.4.1.81): UDP-alpha-D-glucose + naringenin = UDP + 7-O-beta-D-glucosylnaringenin
   note: flavanone 7-O-beta-glucosyltransferase; natural substrates
   ids: KEGG R02897; MetaCyc RXN-5381; BRENDA BS322991
- flavanone 7-O-glucoside 2''-O-beta-L-rhamnosyltransferase (EC 2.4.1.236): UDP-L-rhamnose + naringenin 7-O-glucoside = UDP + naringenin 7-O-[beta-L-rhamnosyl-(1-2)-beta-D-glucoside]
   note: flavanone 7-O-glucoside 2''-O-beta-L-rhamnosyltransferase; natural substrates
   ids: KEGG R06820; MetaCyc RXN-5002; SABIO-RK 6395; BRENDA BS371213
-  (EC 2.4.1); hesperetin 7-O-glucoside 6''-O-rhamnosyltransferase (EC 2.4.1.B53): UDP-L-rhamnose + naringenin 7-O-beta-D-glucoside = UDP + naringenin 7-O-[alpha-L-rhamnosyl-(1->6)-beta-D-glucoside]
   note: natural substrates
   ids: MetaCyc RXN-7732; BRENDA BS422124
Gene names in square brackets are Swiss-Prot proteins with that EC number.

Pathway: naringenin glycoside biosynthesis (MetaCyc pathway; reactions matched in BKMS-react)